GC-C activation, intracellular effects
Guanylate cyclase-C as a therapeutic target in gastrointestinal disorders. Scott A Waldman, et al. Gut. 2018 Aug;67(8):1543-1552. PMC6204952, F4

GC-C activation, intracellular effects. (A) The GC-C receptor is activated by both endogenous and exogenous ligands, which increase intracellular cGMP levels. The subsequent regulation of protein kinases, phosphodiesterases and ion channels modulates a number of downstream physiological mechanisms including fluid and electrolyte secretion, barrier function, inflammation and proliferation. (B) Dysregulation of this signalling pathway in turn produces epithelial dysfunction, which may contribute to chronic constipation, IBDs and intestinal tumourigenesis. CFTR, cystic fibrosis transmembrane conductance regulator; GC-C, guanylate cyclase-C; GTP, guanosine triphosphate; MLCK, myosin light chain kinase; PDE3, phosphodiesterase 3; NHE3, Na+/H+ exchanger-3; PKA, protein kinase A; PKG II, protein kinase G II; TJP, tight junction protein; TNFα, tumour necrosis factor alpha.

Possible Homo sapiens genes, matched automatically to the figure's text: CFTR, IFNG, IL1B
